One subsystem of OptFlux repository model iCM925, a genome-scale metabolic model of an organism that the file does not name: 1 reaction and 1 gene.

1. OPDC
   h + msa → acald + co2  (cytoplasm)
   Genes: Cbei_4408

Subsystem: 3-Chloroacrylic acid degradation